Benazepril hydrochloride and hydrochlorothiazide
KEGG drug D10279
Also called: Lotensin hct (TN)

Properties
- Component: Benazepril hydrochloride, Hydrochlorothiazide

Efficacy
- Antihypertensive

Diseases
- Hypertension

Class
- Cardiovascular agent
- DG01925  Renin-angiotensin system inhibitor
- DG03231  Antihypertensive

Classification
- Anatomical Therapeutic Chemical (ATC) classification > C CARDIOVASCULAR SYSTEM > C09 AGENTS ACTING ON THE RENIN-ANGIOTENSIN SYSTEM > C09B ACE INHIBITORS, COMBINATIONS > C09BA ACE inhibitors and diuretics > C09BA07 Benazepril and diuretics
- USP drug classification > Cardiovascular Agents > Cardiovascular Agents, Combinations > Benazepril Hydrochloride/ Hydrochlorothiazide
- Drug groups > Cardiovascular agent > DG01925  Renin-angiotensin system inhibitor
- Drug groups > Cardiovascular agent > DG03231  Antihypertensive
- Drug classes > Cardiovascular agent > DG03231  Antihypertensive

Comment
- ATC code: C09BA07
- Product: D10279<US>

Cross-references
- PubChem: 163312310
